piericidin A
Mus musculus, Comparative Toxicogenomics Database, MeSH C100213

Piericidin A results in increased phosphorylation of protein polymorphism:
- Mapt (PMID 25437199)

Interactions in context:
- MAPT protein polymorphism results in increased susceptibility to piericidin A (PMID 25437199)

Effects on cell and tissue processes:
- piericidin A results in decreased aerobic respiration, in Myoblasts, Cell Line (PMID 25827955)
- piericidin A results in increased positive regulation of reactive oxygen species biosynthetic process, in Myoblasts, Skeletal, Cells, Cultured (PMID 25827955)
